Organism: Escherichia coli APEC O1
EC: 2.1.1.200
Specific function: Catalyzes the formation of 2'O-methylated cytidine (Cm32) or 2'O-methylated uridine (Um32) at position 32 in tRNA.
Domains: SpoU_methylase (PF00588)

Associated metabolites
2'-O-Methyluridine; 2'-O-Methylcytidine

Gene Ontology
Biological process: tRNA processing
Cellular component: cytoplasm
Molecular function: RNA binding; RNA methyltransferase activity

References
PMID 17293413

Protein: tRNA (cytidine/uridine-2'-O-)-methyltransferase TrmJ (gene TRMJ, UniProt A1AE69, HMDBP12067); also called tRNA (cytidine(32)/uridine(32)-2'-O)-methyltransferase, tRNA Cm32/Um32 methyltransferase